PFKP: pathway-derived functional interactions
Reactome functional interaction network. Organism: Homo sapiens.

- PFKP is acted on by [expression control] SP3.
- PFKP is functionally linked, without direction, to [same complex] PFKL.
- PFKP is functionally linked, without direction, to [same reaction] MAPK3.